Reaction: water (CHEBI:15377) + alpha-N-acetylneuraminyl-(2->3)-beta-D-galactosyl-(1->4)-beta-D-glucosyl-(11')-ceramide (CHEBI:15681) => N-acetylneuraminic acid (CHEBI:17012) + beta-D-galactosyl-(1->4)-beta-D-glucosyl-(11)-N-acylsphingosine (CHEBI:17950)

Catalytic residues:
- Asp92 (Asp92 in PDB 1euu chain A, CATH 2.120.10.10): activator, increase nucleophilicity, promote heterolysis, proton acceptor, proton donor
- Tyr370 (Tyr370 in PDB 1euu chain A, CATH 2.120.10.10): covalently attached, nucleofuge, nucleophile, proton acceptor, proton donor
- Glu260 (Glu260 in PDB 1euu chain A, CATH 2.120.10.10): activator, increase nucleophilicity, promote heterolysis, proton acceptor, proton donor

Mechanism proposal 1 (rating 3 of 3): The three catalytic residues are Tyr 370, Glu 260 and Asp 92. Tyr 370 acts as a nucleophile to attack the C1 carbon of sialic acid in an SN2 mechanism, with concerted displacement of the glycoconjagate to which the sialic acid is attached. The departing oxygen atom of the sialyl ketal linkage is protonated by Asp 92. Glu 260 functions to deprotonate Tyr 370 as it attacks the sialic acid. In the second step, Asp 92 deprotates a water molecule that attacks C1 of the intermediate to displace Tyr 370 and generate sialic acid.
Step 1. Glu260 activates Tyr370 which attacks C1. The sialyl ketal linkage is broken in an SN2 reaction with Asp92 protonating the leaving group.
Step 2. Asp92 activates a water molecule which hydrolyses the tyrosine bound intermediate. Glu260 protonates the departing Tyr370.
Chemical components: intermediate terminated, overall product formed, bimolecular nucleophilic substitution, native state of enzyme regenerated, hydrolysis, overall reactant used, intermediate formation, proton transfer
References: (PMID:15527797); (PMID:14580216); (PMID:15130470); (PMID:8591030); (PMID:12812490); (PMID:24814976); (PMID:24194520); doi:doi:10.1021/bi2009618

The enzyme is exo-alpha-sialidase (GH33 Family) (EC 3.2.1.18), M-CSA entry 835. Reference protein: nedA (Q02834) of Micromonospora viridifaciens.
Exo sialidases (neuraminidases) catalyse the removal of terminal sialic acid residues in oligosaccharides, glycoproteins, glycolipids and synthetic substrates to release free sialic acid. This class function to release sialic acids for use as carbon and energy sources for non-pathogenic bacterium while in pathogenic microorganisms, sialidases have been suggested to be pathogenic factors.
